# YLP motif-containing protein 1
KEGG ortholog K17602
Symbol: YLPM1

[Functional classification]
KEGG Orthology (KO) > Brite Hierarchies > Protein families: metabolism > Protein phosphatases and associated proteins
Protein phosphatases and associated proteins > Protein serine/threonine phosphatases > Phosphoprotein phosphatases (PPPs) > Protein phosphatase-1 > PP1-interacting proteins (PIPs)

[Genes in model organisms]
Homo sapiens (human): YLPM1
Mus musculus (house mouse): Ylpm1
Drosophila melanogaster (fruit fly): ZAP3
Arabidopsis thaliana (thale cress): AT5G62760
Rattus norvegicus (rat): Ylpm1
Danio rerio (zebrafish): ylpm1
Oryza sativa japonica (Japanese rice): 4328718

[References]
Ulke-Lemee A et al. The nuclear PP1 interacting protein ZAP3 (ZAP) is a putative nucleoside kinase that complexes with SAM68, CIA, NF110/45, and HNRNP-G. Biochim Biophys Acta 1774:1339-50 (2007) doi:10.1016/j.bbapap.2007.07.015
